Isolated central nervous system progression on Crizotinib
Isolated central nervous system progression on Crizotinib. Stephen G. Chun, et al. Cancer Biol Ther. 2012 Dec 1;13(14):1376-1383. PMC3542227, F5

Figure 5. Working model for the role of EML4-ALK chimeric kinase in driving the progression of NSCLC through activation of the EGFR pathway. The EML4-ALK protein phosphorylates and activates Ras signaling leading to a cascade of events driving cellular proliferation and growth. There are multiple redundancies in this pathway susceptible to targeted small molecule therapy. We propose that using agents such as Sorafenib with good CNS penetration distal to ALK-signaling represents an opportunity to overcome therapeutic resistance and reduce CNS failure. EGFR, epidermal growth factor receptor dimer; AKT, a serine/threonine-specific protein kinase; ERK, extracellular-signal related kinases; IKK, IκB kinase; NFκB, nuclear transcription factor kappa B; MEK, mitogen-activated protein kinase; RAF, protein serine/threonine protein kinase. →, activates; —|, inhibits.
